OR51V1 (olfactory receptor, family 51, subfamily V, member 1)
Signalling relations curated in SPIKE. Organism: Homo sapiens.

Member of: Olfactory receptors-F51 (family)